MNXR135105: R01400

Reaction: carbamoyl phosphate = Cyclic amidines
Not balanced or not checked.
Compounds:
- carbamoyl phosphate (MNXM138; chebi:58228), CH2NO5P, charge -2, SMILES [H]N([H])C(=O)OP(=O)([O-])[O-]
- Cyclic amidines (MNXM7215; seedM:cpd12819)

The same reaction in each source database:
- ModelSEED rxn05993 (R01400): Carbamoylphosphate = Cyclic amidines
